Organism: Pectobacterium atrosepticum (strain SCRI 1043 / ATCC BAA-672) (Erwinia carotovora subsp. atroseptica)

Sub-pathway: glycerone phosphate from L-rhamnose
Step 1 of 3: L-rhamnose isomerase, gene rhaA (ECA0439), UniProt Q6DA24, EC 5.3.1.14
  L-rhamnopyranose = L-rhamnulose [RHEA:23160]
  Cofactors: Mn(2+)
  Location: Cytoplasm
  Function: Catalyzes the interconversion of L-rhamnose and L-rhamnulose.
  Evidence for the pathway: by sequence model
Step 2 of 3: Rhamnulokinase, gene rhaB (ECA0440), UniProt Q6DA23, EC 2.7.1.5
  L-rhamnulose + ATP = L-rhamnulose 1-phosphate + ADP + H(+) [RHEA:20117]
  Cofactors: Mg(2+)
  Function: Involved in the catabolism of L-rhamnose (6-deoxy-L-mannose). Catalyzes the transfer of the gamma-phosphate group from ATP to the 1-hydroxyl group of L-rhamnulose to yield L-rhamnulose 1-phosphate.
  Evidence for the pathway: by sequence model
Step 3 of 3: Rhamnulose-1-phosphate aldolase, gene rhaD (ECA0438), UniProt Q6DA25, EC 4.1.2.19
  L-rhamnulose 1-phosphate = (S)-lactaldehyde + dihydroxyacetone phosphate [RHEA:19689]
  Cofactors: Zn(2+)
  Location: Cytoplasm
  Evidence for the pathway: by sequence model

Pathway: L-rhamnose degradation (carbohydrate degradation) in Pectobacterium atrosepticum (strain SCRI 1043 / ATCC BAA-672) (Erwinia carotovora subsp. atroseptica).
